Pathway: UDP-N-acetyl-alpha-D-glucosamine biosynthesis
Organism: Pelotomaculum thermopropionicum (strain DSM 13744 / JCM 10971 / SI)

Class: Nucleotide-sugar biosynthesis

Sub-pathway: N-acetyl-alpha-D-glucosamine 1-phosphate from alpha-D-glucosamine 6-phosphate (route II)
Step 2 of 2: Bifunctional protein GlmU, gene glmU (PTH_0104), UniProt A5D662, EC 2.7.7.23, 2.3.1.157
  alpha-D-glucosamine 1-phosphate + acetyl-CoA = N-acetyl-alpha-D-glucosamine 1-phosphate + CoA + H(+) [RHEA:13725]
  N-acetyl-alpha-D-glucosamine 1-phosphate + UTP + H(+) = UDP-N-acetyl-alpha-D-glucosamine + diphosphate [RHEA:13509]
  Cofactors: Mg(2+)
  Location: Cytoplasm
  Function: Catalyzes the last two sequential reactions in the de novo biosynthetic pathway for UDP-N-acetylglucosamine (UDP-GlcNAc). The C-terminal domain catalyzes the transfer of acetyl group from acetyl coenzyme A to glucosamine-1-phosphate (GlcN-1-P) to produce N-acetylglucosamine-1-phosphate (GlcNAc-1-P), which is converted into UDP-GlcNAc by the transfer of uridine 5-monophosphate (from uridine 5-triphosphate), a reaction catalyzed by the N-terminal domain.
  Evidence for the pathway: by sequence model

Sub-pathway: UDP-N-acetyl-alpha-D-glucosamine from N-acetyl-alpha-D-glucosamine 1-phosphate
Step 1 of 1: Bifunctional protein GlmU, gene glmU (PTH_0104), UniProt A5D662, EC 2.7.7.23, 2.3.1.157
  alpha-D-glucosamine 1-phosphate + acetyl-CoA = N-acetyl-alpha-D-glucosamine 1-phosphate + CoA + H(+) [RHEA:13725]
  N-acetyl-alpha-D-glucosamine 1-phosphate + UTP + H(+) = UDP-N-acetyl-alpha-D-glucosamine + diphosphate [RHEA:13509]
  Cofactors: Mg(2+)
  Location: Cytoplasm
  Function: Catalyzes the last two sequential reactions in the de novo biosynthetic pathway for UDP-N-acetylglucosamine (UDP-GlcNAc). The C-terminal domain catalyzes the transfer of acetyl group from acetyl coenzyme A to glucosamine-1-phosphate (GlcN-1-P) to produce N-acetylglucosamine-1-phosphate (GlcNAc-1-P), which is converted into UDP-GlcNAc by the transfer of uridine 5-monophosphate (from uridine 5-triphosphate), a reaction catalyzed by the N-terminal domain.
  Evidence for the pathway: by sequence model
